Organism: Cereibacter sphaeroides (strain ATCC 17029 / ATH 2.4.9) (Rhodobacter sphaeroides)

Sub-pathway: menaquinol from 1,4-dihydroxy-2-naphthoate
Step 2 of 2: Ubiquinone/menaquinone biosynthesis C-methyltransferase UbiE, gene ubiE (Rsph17029_0007), UniProt A3PFL1, EC 2.1.1.163, 2.1.1.201
  a 2-demethylmenaquinol + S-adenosyl-L-methionine = a menaquinol + S-adenosyl-L-homocysteine + H(+) [RHEA:42640]
  a 2-methoxy-6-(all-trans-polyprenyl)benzene-1,4-diol + S-adenosyl-L-methionine = a 5-methoxy-2-methyl-3-(all-trans-polyprenyl)benzene-1,4-diol + S-adenosyl-L-homocysteine + H(+) [RHEA:28286]
  Evidence for the pathway: by sequence model

Pathway: menaquinone biosynthesis (quinol/quinone metabolism) in Cereibacter sphaeroides (strain ATCC 17029 / ATH 2.4.9) (Rhodobacter sphaeroides).
